# PLEKHF2 protein (gene PLEKHF2, UniProt A4IFN8, BMDBP02340)

Organism: Bos taurus
Type: enzyme
General function: Involved in zinc ion binding

## Associated metabolites
Zinc